Caption: Lipid metabolism pathway of phosphatidylglycerol and cardiolipin, observed SNPs, and relative abundance changes of key lipids and transcripts between WT and HLDR isolates. (A and B) The PG (A) and CL (B) lipid synthesis pathways were constructed with KEGG. A total of 8 WT and HLDR isolate paired genomes were compared and nonsynonymous single nucleotide polymorphisms identified. The names and structures of the metabolites are on the left, with key lipids colored in red and green. R1 represents the 16:0 carbon chain, and R2 represents the 18:1 carbon chain. The enzyme nomenclature for each enzymatic step and the corresponding genes are located next to the appropriate synthesis arrow. SNP mutations for each enzyme/gene unit are indicated at the far right with the number of mutations among the 8 HLDR isolates, unless no mutations were present in any of the isolates. Except for pgsA2, none of the lipid synthesis genes for PG have SNPs. On the left side, black bars indicate the functional completeness of the PG synthesis pathway. The WT strain proceeds through the entire synthesis pathway producing PG, while the HLDR strain ends at the production of CDP-DAG. The green coloring of the lipid CDP-DAG indicates a 543-fold to 5,946-fold buildup of that metabolite in the HLDR isolates compared to the WT. The red coloring of PG and cardiolipin indicates a reduction of that metabolite in the HLDR isolates compared to the WT with a 369- to 1,990-fold reduction in PG. (C) Expression levels of genes involved in lipid synthesis pathways were not significantly altered in HLDR isolates (P > 0.05). Expression levels of the housekeeping genes rpoA and gyrA were also not significantly altered (P > 0.05).
Paper: Mechanism of High-Level Daptomycin Resistance in Corynebacterium striatum. Nicholas K. Goldner, et al. mSphere. 2018 Jul-Aug;3(4):e00371-18. PMC6083094, F3
Pathway figure: Lipid metabolism pathway of phosphatidylglycerol and cardiolipin, observed SNPs, and relative abundance changes of key lipids and transcripts between WT and HLDR isolates
